specc1lb (ZFIN:ZDB-GENE-090423-1)
GO-CAM causal activity model. Organism: Danio rerio.

Annotated activities:
- specc1lb acts causally upstream of or within frontonasal suture morphogenesis [mutant phenotype: PMID 24121214]
- specc1lb acts causally upstream of or within cranial skeletal system development [mutant phenotype: PMID 25357034]